The Prokaryotic Succinate Dehydrogenase (SDH) Family (TC 3.D.10)

Transporter Classification Database family. Class 3: Primary Active Transporters; subclass 3.D: Oxidoreduction-driven transporters. Superfamily: Iron-Sulfur Protein (ISP) Superfamily. 9 transport systems.

3.D.10.1.1  Succinate:menaquinone oxidoreductase, SdhABC (pmf consuming when starting with succinate; pmf generating when starting with fumarate (the reverse reaction)). Transmembrane electron transfer is coupled to protolytic reactions on opposite sides of the membrane, allowing the transmembrane pmf to drive the endergonic oxidation of succinate by menaquinone by the dihaem-containing SQR (Lancaster et al. 2008).
  Example: SdhABC of Bacillus licheniformis SdhA (flavoprotein; 587aas) (Q65GF4) SdhB (iron-sulfur center subunit; 254aas) (Q65GF5) SdhC (transmembrane cytochrome c558 subunit; 202aas) (Q65GF3) [Bacteria]
  Substrates: succinate(2-), fumarate(2-), menaquinone
  Proteins: Q65GF3 - SdhC - Bacillus licheniformis (strain DSM 13 / ATCC 14580) - 5 TMS; Q65GF4 - SdhA - Bacillus licheniformis (strain DSM 13 / ATCC 14580) - 1 TMS - Cell membrane / Multi-pass membrane protein; Q65GF5 - SdhB - Bacillus licheniformis (strain DSM 13 / ATCC 14580) - Cell membrane / Multi-pass membrane protein
  PMIDs: 15383718, 15461803
  Pfam: PF00890, PF02910, PF01127

3.D.10.1.2  Succinate dehydrogenase/fumarate reductase, SdhABC.
  Example: Succinate dehydrogenase/fumarate reductase, SdhABC, of Leptospira interrogans [Spirochaetes]
  Substrates: succinate(2-), fumarate(2-)
  Proteins: Q8F4Z1 - Succinate dehydrogenase flavoprotein subunit - Leptospira interrogans serogroup Icterohaemorrhagiae serovar Lai (strain 56601) - 1 TMS; Q8F4Z2 - Succinate dehydrogenase/fumarate reductase iron-sulfur subunit - Leptospira interrogans serogroup Icterohaemorrhagiae serovar Lai (strain 56601); Q8F4Z0 - Succinate:quinone oxidoreductase (SQR)-like protein - Leptospira interrogans serogroup Icterohaemorrhagiae serovar Lai (strain 56601) - 5 TMS

3.D.10.1.3  The diheme-containing quinol:fumarate reductase (QFR), FrdABC (Madej et al. 2009). This enzyme complex is required for fumarate respiration using formate or sulfide as electron donor. It mediates transmembrane electron transfer by proton transfer via a compensatory transmembrane proton transfer pathway ('E-pathway') (Lancaster et al. 2008). This is necessary because, although the reduction of fumarate by menaquinol is exergonic, it is not exergonic enough to support the generation of a pmf. This compensatory E-pathway appears to be required by all dihaem- containing QFR enzymes. The conservation of an essential acidic residue on transmembrane helix V (Glu-C180 in W. succinogenes QFR) provides a key for the sequence-based discrimination of these QFR enzymes from the dihaem-containing SQR enzymes (Lancaster et al. 2008). This enzyme complex may mediate transmembrane electron transfer coupled to protolytic reactions on opposite sides of the membrane and by transmembrane proton transport (Madej et al. 2006).
  Example: FrdABC of Wolinella succinogenes (Vibrio succinogenes) [Proteobacteria]
  Substrates: hydron
  Proteins: frdA (P17412) - Fumarate reductase flavoprotein subunit - Wolinella succinogenes (strain ATCC 29543 / DSM 1740 / CCUG 13145 / JCM 31913 / LMG 7466 / NCTC 11488 / FDC 602W) (Vibrio succinogenes); frdC (P17413) - Fumarate reductase cytochrome b subunit - Wolinella succinogenes (strain ATCC 29543 / DSM 1740 / CCUG 13145 / JCM 31913 / LMG 7466 / NCTC 11488 / FDC 602W) (Vibrio succinogenes) - 5 TMS; frdB (P17596) - Fumarate reductase iron-sulfur subunit - Wolinella succinogenes (strain ATCC 29543 / DSM 1740 / CCUG 13145 / JCM 31913 / LMG 7466 / NCTC 11488 / FDC 602W) (Vibrio succinogenes)
  Structures: 1E7P, 1QLB, 2BS2, 2BS3, 2BS4

3.D.10.1.4  Succinate dehydrogenase, SdhABC, or type E succinate:quinone oxidoreductase (SQR) (Hamann et al. 2009).
  Example: SDH of Sulfolobus tokodaii (S. sulfataricus) [Crenarchaeota]
  Substrates: succinate(2-), 1,4-benzoquinone
  Proteins: STK_RS02850 (F9VN10) - Succinate dehydrogenase flavoprotein subunit - Sulfolobus tokodaii (strain DSM 16993 / JCM 10545 / NBRC 100140 / 7); STK_RS02855 (F9VN11) - Succinate dehydrogenase iron-sulfur protein subunit - Sulfolobus tokodaii (strain DSM 16993 / JCM 10545 / NBRC 100140 / 7); STK_RS02860 (F9VN12) - Succinate dehydrogenase subunit SdhC - Sulfolobus tokodaii (strain DSM 16993 / JCM 10545 / NBRC 100140 / 7)

3.D.10.1.5  Three subunit menaquinone:fumarate oxidoreductase (QfrABC or SdhABC ) (Xin et al. 2009).
  Example: QfrABC of Chlorobium tepidum QfrA, 646 aas (flavoprotein; FAD-containing) QfrB, 257 aas (iron-sulfur protein) QfrC, 240 aas and 5 TMSs (contains two b-type hemes and two menaquinones) [Chlorobi]
  Substrates: fumarate(2-), menaquinone
  Proteins: Q8KAA0 - Succinate dehydrogenase, flavoprotein subunit - Chlorobium tepidum (strain ATCC 49652 / DSM 12025 / NBRC 103806 / TLS) - 1 TMS; Q8KAA1 - Succinate dehydrogenase, iron-sulfur protein - Chlorobium tepidum (strain ATCC 49652 / DSM 12025 / NBRC 103806 / TLS); Q8KA99 - Succinate dehydrogenase, cytochrome subunit, putative - Chlorobium tepidum (strain ATCC 49652 / DSM 12025 / NBRC 103806 / TLS) - 5 TMS

3.D.10.1.6  Succinate dehydrogenase complex, SdhABCD.
  Example: SdhABCD of Neorickettsia helminthoeca [SdhA, 598 aas and 1 TMS. Flavoprotein subunit, X5H3P0. SdhB, 257 aas and 1 TMS. Iron-sulfur subunit, X5GWN5. SdhC, 128 aas and 3 TMSs. Cytochrome B556 subunit, X5H2Z3. SdhD, 110 aas and 3 TMSs. Membrane anchor subunit, X5HJ03]
  Substrates: hydron
  Proteins: X5H3P0 - Succinate dehydrogenase flavoprotein subunit - Neorickettsia helminthoeca str. Oregon - Cell inner membrane / Peripheral membrane protein / Cytoplasmic side; X5GWN5 - Succinate dehydrogenase and fumarate reductase iron-sulfur family protein - Neorickettsia helminthoeca str. Oregon; X5H2Z3 - Succinate dehydrogenase, cytochrome b556 subunit - Neorickettsia helminthoeca str. Oregon - 3 TMS; X5HJ03 - Succinate dehydrogenase, hydrophobic membrane anchor protein - Neorickettsia helminthoeca str. Oregon - 3 TMS

3.D.10.1.7  Succinate dehydrogenase complex, or succinate:ubiquinone oxidoreductase (SQR) or mitochondrial respiratory complex II of four subunits, SdhA, B, C and D. Does not transport protons across the membrane, but all 4 subunits are homologous to the prokaryotic Sdh subunits that do transport protons. It is an integral membrane protein complex in both the tricarboxylic acid cycle and aerobic respiration. Sun et al. 2005 reported the first crystal structure of Complex II from porcine heart at 2.4 Å resolution and its complex structure with inhibitors 3-nitropropionate and 2-thenoyltrifluoroacetone (TTFA) at 3.5 Å resolution. Complex II is comprised of two hydrophilic proteins, flavoprotein (Fp) and iron-sulfur protein (Ip), and two transmembrane proteins (CybL and CybS), as well as prosthetic groups required for electron transfer from succinate to ubiquinone. The structure correlates the protein environments around prosthetic groups with their unique midpoint redox potentials. Two ubiquinone binding sites are identified. The structure provides a bona fide model for study of the mitochondrial respiratory system and human mitochondrial diseases related to mutations in this complex (Sun et al. 2005). the loss of electron transfer Complex II (succcinate dehydrogenase), but not that of Complex I, reduces melanoma tumor growth by increasing antigen presentation and T cell-mediated killing. This is driven by succinate-mediated transcriptional and epigenetic activation of major histocompatibility complex-antigen processing and presentation (MHC-APP) genes independent of interferon signaling (Mangalhara et al. 2023). Curcumin induces mitophagy by promoting mitochondrial succinate dehydrogenase activity and sensitizes human papillary thyroid carcinoma BCPAP cells to radioiodine treatment (Zhang et al. 2023). The New Nematicide Cyclobutrifluram Targets the Mitochondrial Succinate Dehydrogenase Complex in Bursaphelenchus xylophilus (Liu et al. 2024).
  Example: Sdh complex of Homo sapiens
  Proteins: SDHA (P31040) - Succinate dehydrogenase [ubiquinone] flavoprotein subunit, mitochondrial - Homo sapiens (Human) - Mitochondrion inner membrane / Peripheral membrane protein / Matrix side; SDHB (P21912) - Succinate dehydrogenase [ubiquinone] iron-sulfur subunit, mitochondrial - Homo sapiens (Human); SDHC (Q99643) - Succinate dehydrogenase cytochrome b560 subunit, mitochondrial - Homo sapiens (Human) - 3 TMS - Mitochondrion inner membrane / Multi-pass membrane protein; SDHD (O14521) - Succinate dehydrogenase [ubiquinone] cytochrome b small subunit, mitochondrial - Homo sapiens (Human) - 2 TMS
  Structures: 6VAX

3.D.10.1.8  Quinol:fumarate reductase respiratory complex, FrdABC, where FrdA (627 aas) and FrdB (264 aas) are soluble proteins while FrdC has 218 aas and 5 TMSs. The crystal structure has been determined at 3.6 Å resolution (Guan et al. 2018). QFR in anaerobic bacteria catalyzes the reduction of fumarate to succinate by quinol in the anaerobic respiratory chain. The electron/proton-transfer pathway in the anaerobic sulphate-reducing bacterium Desulfovibrio gigas involves a homo-dimer, each protomer comprising two hydrophilic subunits, A and B, and one transmembrane subunit C, together with six redox cofactors including two b-hemes. One menaquinone molecule is bound near heme bL in the hydrophobic subunit C. This location of the menaquinone-binding site differs from the menaquinol-binding cavity proposed previously for QFR from Wolinella succinogenes (TC#3.D.10.1.3). The bound menaquinone may serve as an additional redox cofactor to mediate the proton-coupled electron transport across the membrane. Guan et al. 2018 proposed electron/proton-transfer pathways during the quinol-dependent reduction of fumarate to succinate in the D. gigas QFR.
  Example: QfrABC of Desulfovibrio gigas
  Substrates: hydron, fumarate(2-), hydroquinone, electron
  Proteins: T2GB49 - Putative fumarate reductase flavoprotein subunit - Desulfovibrio gigas (strain ATCC 19364 / DSM 1382 / NCIMB 9332 / VKM B-1759); T2G9X8 - Succinate dehydrogenase iron-sulfur subunit - Desulfovibrio gigas (strain ATCC 19364 / DSM 1382 / NCIMB 9332 / VKM B-1759); T2GAT5 - Putative Fumarate reductase respiratory complex - Desulfovibrio gigas (strain ATCC 19364 / DSM 1382 / NCIMB 9332 / VKM B-1759) - 5 TMS
  Structures: 5XMJ

3.D.10.1.9  Succinate dehydrogenase with 5 subunits, Sdh2, SdhABCDF. The cryo-EM structure of trimeric Mycobacterium smegmatis succinate dehydrogenase with a membrane-anchor, SdhF, has been determined (Gong et al. 2020). Diheme-containing succinate:menaquinone oxidoreductases (Sdh) are widespread in Gram-positive bacteria. Gong et al. 2020 presented the 2.8 Å cryo-EM structure of Sdh, which forms a trimer with a membrane-anchored SdhF as a subunit of the complex (PDB 6LUM). The 3 kDa SdhF forms a single transmembrane helix, and this helix plays a role in blocking the canonically proximal quinone-binding site. The authors also identified two distal quinone-binding sites with bound quinones. One distal binding site is formed by neighboring subunits of the complex, and the electron/proton transfer pathway for succinate oxidation by menaquinone was revealed. The structure provides insight into the physiological significance of a trimeric respiratory complex II. The structure of the menaquinone binding site could provide a framework for the development of Sdh-selective anti-mycobacterial drugs (Gong et al. 2020). The architecture of SdhABC (type F), with a membrane-embedded Rieske FeS cluster, has been solved to 2.5 Å resolution (Zhou et al. 2021). A quinone-binding site and a rarely observed Rieske-type [2Fe-2S] cluster, the latter being embedded in the transmembrane region, were identified, and an electron transfer pathway that connects the substrate-binding and quinone-binding sites was identified (Zhou et al. 2021).
  Example: SdhABCDF of Mycolicibacterium smegmatis (strain ATCC 700084) (Mycobacterium smegmatis) SdhA, 584 aas, I7FYK4, flavoprotein subunit SdhB, 261 aas, I7G4J1, iron-sulfur protein SdhC, 144 aas and 3 TMSs, I7G657, cytochrome B-556 subunit SdhD, 156 aas and 3 TMSs, I7FGY0, hydrophobic membrane anchor protein SdhF, subunit of SDH, of 32 aas and one TMS, AWT56629.1
  Proteins: I7FYK4 - Succinate dehydrogenase flavoprotein subunit - Mycolicibacterium smegmatis (strain ATCC 700084 / mc(2)155); I7G4J1 - Succinate dehydrogenase iron-sulfur protein subunit SdhB - Mycolicibacterium smegmatis (strain ATCC 700084 / mc(2)155); I7G657 - Succinate dehydrogenase cytochrome B-556 subunit SdhC - Mycolicibacterium smegmatis (strain ATCC 700084 / mc(2)155) - 3 TMS - Membrane / Multi-pass membrane protein; I7FGY0 - Succinate dehydrogenase hydrophobic membrane anchor protein SdhD - Mycolicibacterium smegmatis (strain ATCC 700084 / mc(2)155) - 3 TMS; AWT56629.1 - hypothetical protein D806_056870 - Mycolicibacterium smegmatis MKD8 - 1 TMS